Regulated entity: JAKMIP1
Type: protein
Organism: Homo sapiens
Identifier: Q96N16
Protein name: Janus kinase and microtubule-interacting protein 1

Curated causal relations that act on it:
KIF5B (Kinesin-1 heavy chain) up-regulates the activity of JAKMIP1 by relocalization.
  Evidence (PMID 17532644; Mus musculus): Marlin-1 is associated with kinesin-I and suggest that the movement of Marlin-1 is mediated by plus end microtubuledependent molecular motors